Text mining of the figure suggests these Homo sapiens genes: ZEB2, DTL, DHFR, CDC7, MCM3

Caption: Impact of miR-215 on cell proliferation, cell cycle, chemoresistance, and EMT. p53 and miR-215 form a positive feedback regulatory mechanism to regulate cell cycle control. The expression of p53 was induced by the suppression of DTL, a critical component of the e CUL4A–DDB1 E3 ubiquitin ligase complex, along with the p53 down stream gene p21. The elevated p53 in turn up-regulates the expression of miR-215. In addition, to DTL, miR-215 also suppresses the expression of TS, DHFR, CDC7, MCM3, MCM10. miR-215 triggers cell cycle arrest at the G2/M phase without triggering cell death, which contribute to chemoresistance to TS and DHFR inhibitors in CSCs. miR-215 also mediates EMT transition by targeting ZEB2 via TGFβ signaling pathway.
Paper: Implications of microRNAs in Colorectal Cancer Development, Diagnosis, Prognosis, and Therapeutics. Haiyan Zhai, et al. Front Genet. 2011;2:78. PMC3221387, F1
Pathway figure: Impact of miR-215 on cell proliferation, cell cycle, chemoresistance, and EMT
